# GABA-A signalling
Organism: Homo sapiens
Source: CellChatDB v2

Ligand -> receptor pairs (+ joins subunits):
- SLC32A1+GAD1 -> GABRA1+GABRB3+GABRG2 (non-protein signaling; PMID 34417930, 23038269)
- SLC32A1+GAD1 -> GABRA1+GABRB2+GABRG2 (non-protein signaling; PMID 34417930, 23038269)
- SLC32A1+GAD1 -> GABRA1+GABRB2 (non-protein signaling; PMID 34417930, 23038269)
- SLC32A1+GAD1 -> GABRA1+GABRB3 (non-protein signaling; PMID 34417930, 23038269)
- SLC32A1+GAD1 -> GABRA1+GABRB2+GABRD (non-protein signaling; PMID 34417930, 23038269)
- SLC32A1+GAD1 -> GABRA2+GABRB3+GABRG2 (non-protein signaling; PMID 34417930, 23038269)
- SLC32A1+GAD1 -> GABRA3+GABRB3+GABRG2 (non-protein signaling; PMID 34417930, 23038269)
- SLC32A1+GAD1 -> GABRA3+GABRB3+GABRQ (non-protein signaling; PMID 34417930, 23038269)
- SLC32A1+GAD1 -> GABRA3+GABRB3+GABRE (non-protein signaling; PMID 34417930, 23038269)
- SLC32A1+GAD1 -> GABRA4+GABRB3+GABRG2 (non-protein signaling; PMID 34417930, 23038269)
- SLC32A1+GAD1 -> GABRA4+GABRB3+GABRD (non-protein signaling; PMID 34417930, 23038269)
- SLC32A1+GAD1 -> GABRA4+GABRB2+GABRD (non-protein signaling; PMID 34417930, 23038269)
- SLC32A1+GAD1 -> GABRA5+GABRB3+GABRG2 (non-protein signaling; PMID 34417930, 23038269)
- SLC32A1+GAD1 -> GABRA6+GABRB3+GABRG2 (non-protein signaling; PMID 34417930, 23038269)
- SLC32A1+GAD1 -> GABRA6+GABRB3+GABRD (non-protein signaling; PMID 34417930, 23038269)
- SLC6A1+GAD1 -> GABRA1+GABRB3+GABRG2 (non-protein signaling; PMID 34417930, 23038269)
- SLC6A1+GAD1 -> GABRA1+GABRB2+GABRG2 (non-protein signaling; PMID 34417930, 23038269)
- SLC6A1+GAD1 -> GABRA1+GABRB2 (non-protein signaling; PMID 34417930, 23038269)
- SLC6A1+GAD1 -> GABRA1+GABRB3 (non-protein signaling; PMID 34417930, 23038269)
- SLC6A1+GAD1 -> GABRA1+GABRB2+GABRD (non-protein signaling; PMID 34417930, 23038269)
- SLC6A1+GAD1 -> GABRA2+GABRB3+GABRG2 (non-protein signaling; PMID 34417930, 23038269)
- SLC6A1+GAD1 -> GABRA3+GABRB3+GABRG2 (non-protein signaling; PMID 34417930, 23038269)
- SLC6A1+GAD1 -> GABRA3+GABRB3+GABRQ (non-protein signaling; PMID 34417930, 23038269)
- SLC6A1+GAD1 -> GABRA3+GABRB3+GABRE (non-protein signaling; PMID 34417930, 23038269)
- SLC6A1+GAD1 -> GABRA4+GABRB3+GABRG2 (non-protein signaling; PMID 34417930, 23038269)
- SLC6A1+GAD1 -> GABRA4+GABRB3+GABRD (non-protein signaling; PMID 34417930, 23038269)
- SLC6A1+GAD1 -> GABRA4+GABRB2+GABRD (non-protein signaling; PMID 34417930, 23038269)
- SLC6A1+GAD1 -> GABRA5+GABRB3+GABRG2 (non-protein signaling; PMID 34417930, 23038269)
- SLC6A1+GAD1 -> GABRA6+GABRB3+GABRG2 (non-protein signaling; PMID 34417930, 23038269)
- SLC6A1+GAD1 -> GABRA6+GABRB3+GABRD (non-protein signaling; PMID 34417930, 23038269)
- SLC6A11+GAD1 -> GABRA1+GABRB3+GABRG2 (non-protein signaling; PMID 34417930, 23038269)
- SLC6A11+GAD1 -> GABRA1+GABRB2+GABRG2 (non-protein signaling; PMID 34417930, 23038269)
- SLC6A11+GAD1 -> GABRA1+GABRB2 (non-protein signaling; PMID 34417930, 23038269)
- SLC6A11+GAD1 -> GABRA1+GABRB3 (non-protein signaling; PMID 34417930, 23038269)
- SLC6A11+GAD1 -> GABRA1+GABRB2+GABRD (non-protein signaling; PMID 34417930, 23038269)
- SLC6A11+GAD1 -> GABRA2+GABRB3+GABRG2 (non-protein signaling; PMID 34417930, 23038269)
- SLC6A11+GAD1 -> GABRA3+GABRB3+GABRG2 (non-protein signaling; PMID 34417930, 23038269)
- SLC6A11+GAD1 -> GABRA3+GABRB3+GABRQ (non-protein signaling; PMID 34417930, 23038269)
- SLC6A11+GAD1 -> GABRA3+GABRB3+GABRE (non-protein signaling; PMID 34417930, 23038269)
- SLC6A11+GAD1 -> GABRA4+GABRB3+GABRG2 (non-protein signaling; PMID 34417930, 23038269)
- SLC6A11+GAD1 -> GABRA4+GABRB3+GABRD (non-protein signaling; PMID 34417930, 23038269)
- SLC6A11+GAD1 -> GABRA4+GABRB2+GABRD (non-protein signaling; PMID 34417930, 23038269)
- SLC6A11+GAD1 -> GABRA5+GABRB3+GABRG2 (non-protein signaling; PMID 34417930, 23038269)
- SLC6A11+GAD1 -> GABRA6+GABRB3+GABRG2 (non-protein signaling; PMID 34417930, 23038269)
- SLC6A11+GAD1 -> GABRA6+GABRB3+GABRD (non-protein signaling; PMID 34417930, 23038269)
- SLC6A12+GAD1 -> GABRA1+GABRB3+GABRG2 (non-protein signaling; PMID 34417930, 23038269)
- SLC6A12+GAD1 -> GABRA1+GABRB2+GABRG2 (non-protein signaling; PMID 34417930, 23038269)
- SLC6A12+GAD1 -> GABRA1+GABRB2 (non-protein signaling; PMID 34417930, 23038269)
- SLC6A12+GAD1 -> GABRA1+GABRB3 (non-protein signaling; PMID 34417930, 23038269)
- SLC6A12+GAD1 -> GABRA1+GABRB2+GABRD (non-protein signaling; PMID 34417930, 23038269)
- SLC6A12+GAD1 -> GABRA2+GABRB3+GABRG2 (non-protein signaling; PMID 34417930, 23038269)
- SLC6A12+GAD1 -> GABRA3+GABRB3+GABRG2 (non-protein signaling; PMID 34417930, 23038269)
- SLC6A12+GAD1 -> GABRA3+GABRB3+GABRQ (non-protein signaling; PMID 34417930, 23038269)
- SLC6A12+GAD1 -> GABRA3+GABRB3+GABRE (non-protein signaling; PMID 34417930, 23038269)
- SLC6A12+GAD1 -> GABRA4+GABRB3+GABRG2 (non-protein signaling; PMID 34417930, 23038269)
- SLC6A12+GAD1 -> GABRA4+GABRB3+GABRD (non-protein signaling; PMID 34417930, 23038269)
- SLC6A12+GAD1 -> GABRA4+GABRB2+GABRD (non-protein signaling; PMID 34417930, 23038269)
- SLC6A12+GAD1 -> GABRA5+GABRB3+GABRG2 (non-protein signaling; PMID 34417930, 23038269)
- SLC6A12+GAD1 -> GABRA6+GABRB3+GABRG2 (non-protein signaling; PMID 34417930, 23038269)
- SLC6A12+GAD1 -> GABRA6+GABRB3+GABRD (non-protein signaling; PMID 34417930, 23038269)
- SLC6A13+GAD1 -> GABRA1+GABRB3+GABRG2 (non-protein signaling; PMID 34417930, 23038269)
- SLC6A13+GAD1 -> GABRA1+GABRB2+GABRG2 (non-protein signaling; PMID 34417930, 23038269)
- SLC6A13+GAD1 -> GABRA1+GABRB2 (non-protein signaling; PMID 34417930, 23038269)
- SLC6A13+GAD1 -> GABRA1+GABRB3 (non-protein signaling; PMID 34417930, 23038269)
- SLC6A13+GAD1 -> GABRA1+GABRB2+GABRD (non-protein signaling; PMID 34417930, 23038269)
- SLC6A13+GAD1 -> GABRA2+GABRB3+GABRG2 (non-protein signaling; PMID 34417930, 23038269)
- SLC6A13+GAD1 -> GABRA3+GABRB3+GABRG2 (non-protein signaling; PMID 34417930, 23038269)
- SLC6A13+GAD1 -> GABRA3+GABRB3+GABRQ (non-protein signaling; PMID 34417930, 23038269)
- SLC6A13+GAD1 -> GABRA3+GABRB3+GABRE (non-protein signaling; PMID 34417930, 23038269)
- SLC6A13+GAD1 -> GABRA4+GABRB3+GABRG2 (non-protein signaling; PMID 34417930, 23038269)
- SLC6A13+GAD1 -> GABRA4+GABRB3+GABRD (non-protein signaling; PMID 34417930, 23038269)
- SLC6A13+GAD1 -> GABRA4+GABRB2+GABRD (non-protein signaling; PMID 34417930, 23038269)
- SLC6A13+GAD1 -> GABRA5+GABRB3+GABRG2 (non-protein signaling; PMID 34417930, 23038269)
- SLC6A13+GAD1 -> GABRA6+GABRB3+GABRG2 (non-protein signaling; PMID 34417930, 23038269)
- SLC6A13+GAD1 -> GABRA6+GABRB3+GABRD (non-protein signaling; PMID 34417930, 23038269)
- SLC6A6+GAD1 -> GABRA1+GABRB3+GABRG2 (non-protein signaling; PMID 34417930, 23038269)
- SLC6A6+GAD1 -> GABRA1+GABRB2+GABRG2 (non-protein signaling; PMID 34417930, 23038269)
- SLC6A6+GAD1 -> GABRA1+GABRB2 (non-protein signaling; PMID 34417930, 23038269)
- SLC6A6+GAD1 -> GABRA1+GABRB3 (non-protein signaling; PMID 34417930, 23038269)
- SLC6A6+GAD1 -> GABRA1+GABRB2+GABRD (non-protein signaling; PMID 34417930, 23038269)
- SLC6A6+GAD1 -> GABRA2+GABRB3+GABRG2 (non-protein signaling; PMID 34417930, 23038269)
- SLC6A6+GAD1 -> GABRA3+GABRB3+GABRG2 (non-protein signaling; PMID 34417930, 23038269)
- SLC6A6+GAD1 -> GABRA3+GABRB3+GABRQ (non-protein signaling; PMID 34417930, 23038269)
- SLC6A6+GAD1 -> GABRA3+GABRB3+GABRE (non-protein signaling; PMID 34417930, 23038269)
- SLC6A6+GAD1 -> GABRA4+GABRB3+GABRG2 (non-protein signaling; PMID 34417930, 23038269)
- SLC6A6+GAD1 -> GABRA4+GABRB3+GABRD (non-protein signaling; PMID 34417930, 23038269)
- SLC6A6+GAD1 -> GABRA4+GABRB2+GABRD (non-protein signaling; PMID 34417930, 23038269)
- SLC6A6+GAD1 -> GABRA5+GABRB3+GABRG2 (non-protein signaling; PMID 34417930, 23038269)
- SLC6A6+GAD1 -> GABRA6+GABRB3+GABRG2 (non-protein signaling; PMID 34417930, 23038269)
- SLC6A6+GAD1 -> GABRA6+GABRB3+GABRD (non-protein signaling; PMID 34417930, 23038269)
- SLC6A8+GAD1 -> GABRA1+GABRB3+GABRG2 (non-protein signaling; PMID 34417930, 23038269)
- SLC6A8+GAD1 -> GABRA1+GABRB2+GABRG2 (non-protein signaling; PMID 34417930, 23038269)
- SLC6A8+GAD1 -> GABRA1+GABRB2 (non-protein signaling; PMID 34417930, 23038269)
- SLC6A8+GAD1 -> GABRA1+GABRB3 (non-protein signaling; PMID 34417930, 23038269)
- SLC6A8+GAD1 -> GABRA1+GABRB2+GABRD (non-protein signaling; PMID 34417930, 23038269)
- SLC6A8+GAD1 -> GABRA2+GABRB3+GABRG2 (non-protein signaling; PMID 34417930, 23038269)
- SLC6A8+GAD1 -> GABRA3+GABRB3+GABRG2 (non-protein signaling; PMID 34417930, 23038269)
- SLC6A8+GAD1 -> GABRA3+GABRB3+GABRQ (non-protein signaling; PMID 34417930, 23038269)
- SLC6A8+GAD1 -> GABRA3+GABRB3+GABRE (non-protein signaling; PMID 34417930, 23038269)
- SLC6A8+GAD1 -> GABRA4+GABRB3+GABRG2 (non-protein signaling; PMID 34417930, 23038269)
- SLC6A8+GAD1 -> GABRA4+GABRB3+GABRD (non-protein signaling; PMID 34417930, 23038269)
- SLC6A8+GAD1 -> GABRA4+GABRB2+GABRD (non-protein signaling; PMID 34417930, 23038269)
- SLC6A8+GAD1 -> GABRA5+GABRB3+GABRG2 (non-protein signaling; PMID 34417930, 23038269)
- SLC6A8+GAD1 -> GABRA6+GABRB3+GABRG2 (non-protein signaling; PMID 34417930, 23038269)
- SLC6A8+GAD1 -> GABRA6+GABRB3+GABRD (non-protein signaling; PMID 34417930, 23038269)
- SLC32A1+GAD2 -> GABRA1+GABRB3+GABRG2 (non-protein signaling; PMID 34417930, 23038269)
- SLC32A1+GAD2 -> GABRA1+GABRB2+GABRG2 (non-protein signaling; PMID 34417930, 23038269)
- SLC32A1+GAD2 -> GABRA1+GABRB2 (non-protein signaling; PMID 34417930, 23038269)
- SLC32A1+GAD2 -> GABRA1+GABRB3 (non-protein signaling; PMID 34417930, 23038269)
- SLC32A1+GAD2 -> GABRA1+GABRB2+GABRD (non-protein signaling; PMID 34417930, 23038269)
- SLC32A1+GAD2 -> GABRA2+GABRB3+GABRG2 (non-protein signaling; PMID 34417930, 23038269)
- SLC32A1+GAD2 -> GABRA3+GABRB3+GABRG2 (non-protein signaling; PMID 34417930, 23038269)
- SLC32A1+GAD2 -> GABRA3+GABRB3+GABRQ (non-protein signaling; PMID 34417930, 23038269)
- SLC32A1+GAD2 -> GABRA3+GABRB3+GABRE (non-protein signaling; PMID 34417930, 23038269)
- SLC32A1+GAD2 -> GABRA4+GABRB3+GABRG2 (non-protein signaling; PMID 34417930, 23038269)
- SLC32A1+GAD2 -> GABRA4+GABRB3+GABRD (non-protein signaling; PMID 34417930, 23038269)
- SLC32A1+GAD2 -> GABRA4+GABRB2+GABRD (non-protein signaling; PMID 34417930, 23038269)
- SLC32A1+GAD2 -> GABRA5+GABRB3+GABRG2 (non-protein signaling; PMID 34417930, 23038269)
- SLC32A1+GAD2 -> GABRA6+GABRB3+GABRG2 (non-protein signaling; PMID 34417930, 23038269)
- SLC32A1+GAD2 -> GABRA6+GABRB3+GABRD (non-protein signaling; PMID 34417930, 23038269)
- SLC6A1+GAD2 -> GABRA1+GABRB3+GABRG2 (non-protein signaling; PMID 34417930, 23038269)
- SLC6A1+GAD2 -> GABRA1+GABRB2+GABRG2 (non-protein signaling; PMID 34417930, 23038269)
- SLC6A1+GAD2 -> GABRA1+GABRB2 (non-protein signaling; PMID 34417930, 23038269)
- SLC6A1+GAD2 -> GABRA1+GABRB3 (non-protein signaling; PMID 34417930, 23038269)
- SLC6A1+GAD2 -> GABRA1+GABRB2+GABRD (non-protein signaling; PMID 34417930, 23038269)
- SLC6A1+GAD2 -> GABRA2+GABRB3+GABRG2 (non-protein signaling; PMID 34417930, 23038269)
- SLC6A1+GAD2 -> GABRA3+GABRB3+GABRG2 (non-protein signaling; PMID 34417930, 23038269)
- SLC6A1+GAD2 -> GABRA3+GABRB3+GABRQ (non-protein signaling; PMID 34417930, 23038269)
- SLC6A1+GAD2 -> GABRA3+GABRB3+GABRE (non-protein signaling; PMID 34417930, 23038269)
- SLC6A1+GAD2 -> GABRA4+GABRB3+GABRG2 (non-protein signaling; PMID 34417930, 23038269)
- SLC6A1+GAD2 -> GABRA4+GABRB3+GABRD (non-protein signaling; PMID 34417930, 23038269)
- SLC6A1+GAD2 -> GABRA4+GABRB2+GABRD (non-protein signaling; PMID 34417930, 23038269)
- SLC6A1+GAD2 -> GABRA5+GABRB3+GABRG2 (non-protein signaling; PMID 34417930, 23038269)
- SLC6A1+GAD2 -> GABRA6+GABRB3+GABRG2 (non-protein signaling; PMID 34417930, 23038269)
- SLC6A1+GAD2 -> GABRA6+GABRB3+GABRD (non-protein signaling; PMID 34417930, 23038269)
- SLC6A11+GAD2 -> GABRA1+GABRB3+GABRG2 (non-protein signaling; PMID 34417930, 23038269)
- SLC6A11+GAD2 -> GABRA1+GABRB2+GABRG2 (non-protein signaling; PMID 34417930, 23038269)
- SLC6A11+GAD2 -> GABRA1+GABRB2 (non-protein signaling; PMID 34417930, 23038269)
- SLC6A11+GAD2 -> GABRA1+GABRB3 (non-protein signaling; PMID 34417930, 23038269)
- SLC6A11+GAD2 -> GABRA1+GABRB2+GABRD (non-protein signaling; PMID 34417930, 23038269)
- SLC6A11+GAD2 -> GABRA2+GABRB3+GABRG2 (non-protein signaling; PMID 34417930, 23038269)
- SLC6A11+GAD2 -> GABRA3+GABRB3+GABRG2 (non-protein signaling; PMID 34417930, 23038269)
- SLC6A11+GAD2 -> GABRA3+GABRB3+GABRQ (non-protein signaling; PMID 34417930, 23038269)
- SLC6A11+GAD2 -> GABRA3+GABRB3+GABRE (non-protein signaling; PMID 34417930, 23038269)
- SLC6A11+GAD2 -> GABRA4+GABRB3+GABRG2 (non-protein signaling; PMID 34417930, 23038269)
- SLC6A11+GAD2 -> GABRA4+GABRB3+GABRD (non-protein signaling; PMID 34417930, 23038269)
- SLC6A11+GAD2 -> GABRA4+GABRB2+GABRD (non-protein signaling; PMID 34417930, 23038269)
- SLC6A11+GAD2 -> GABRA5+GABRB3+GABRG2 (non-protein signaling; PMID 34417930, 23038269)
- SLC6A11+GAD2 -> GABRA6+GABRB3+GABRG2 (non-protein signaling; PMID 34417930, 23038269)
- SLC6A11+GAD2 -> GABRA6+GABRB3+GABRD (non-protein signaling; PMID 34417930, 23038269)
- SLC6A12+GAD2 -> GABRA1+GABRB3+GABRG2 (non-protein signaling; PMID 34417930, 23038269)
- SLC6A12+GAD2 -> GABRA1+GABRB2+GABRG2 (non-protein signaling; PMID 34417930, 23038269)
- SLC6A12+GAD2 -> GABRA1+GABRB2 (non-protein signaling; PMID 34417930, 23038269)
- SLC6A12+GAD2 -> GABRA1+GABRB3 (non-protein signaling; PMID 34417930, 23038269)
- SLC6A12+GAD2 -> GABRA1+GABRB2+GABRD (non-protein signaling; PMID 34417930, 23038269)
- SLC6A12+GAD2 -> GABRA2+GABRB3+GABRG2 (non-protein signaling; PMID 34417930, 23038269)
- SLC6A12+GAD2 -> GABRA3+GABRB3+GABRG2 (non-protein signaling; PMID 34417930, 23038269)
- SLC6A12+GAD2 -> GABRA3+GABRB3+GABRQ (non-protein signaling; PMID 34417930, 23038269)
- SLC6A12+GAD2 -> GABRA3+GABRB3+GABRE (non-protein signaling; PMID 34417930, 23038269)
- SLC6A12+GAD2 -> GABRA4+GABRB3+GABRG2 (non-protein signaling; PMID 34417930, 23038269)
- SLC6A12+GAD2 -> GABRA4+GABRB3+GABRD (non-protein signaling; PMID 34417930, 23038269)
- SLC6A12+GAD2 -> GABRA4+GABRB2+GABRD (non-protein signaling; PMID 34417930, 23038269)
- SLC6A12+GAD2 -> GABRA5+GABRB3+GABRG2 (non-protein signaling; PMID 34417930, 23038269)
- SLC6A12+GAD2 -> GABRA6+GABRB3+GABRG2 (non-protein signaling; PMID 34417930, 23038269)
- SLC6A12+GAD2 -> GABRA6+GABRB3+GABRD (non-protein signaling; PMID 34417930, 23038269)
- SLC6A13+GAD2 -> GABRA1+GABRB3+GABRG2 (non-protein signaling; PMID 34417930, 23038269)
- SLC6A13+GAD2 -> GABRA1+GABRB2+GABRG2 (non-protein signaling; PMID 34417930, 23038269)
- SLC6A13+GAD2 -> GABRA1+GABRB2 (non-protein signaling; PMID 34417930, 23038269)
- SLC6A13+GAD2 -> GABRA1+GABRB3 (non-protein signaling; PMID 34417930, 23038269)
- SLC6A13+GAD2 -> GABRA1+GABRB2+GABRD (non-protein signaling; PMID 34417930, 23038269)
- SLC6A13+GAD2 -> GABRA2+GABRB3+GABRG2 (non-protein signaling; PMID 34417930, 23038269)
- SLC6A13+GAD2 -> GABRA3+GABRB3+GABRG2 (non-protein signaling; PMID 34417930, 23038269)
- SLC6A13+GAD2 -> GABRA3+GABRB3+GABRQ (non-protein signaling; PMID 34417930, 23038269)
- SLC6A13+GAD2 -> GABRA3+GABRB3+GABRE (non-protein signaling; PMID 34417930, 23038269)
- SLC6A13+GAD2 -> GABRA4+GABRB3+GABRG2 (non-protein signaling; PMID 34417930, 23038269)
- SLC6A13+GAD2 -> GABRA4+GABRB3+GABRD (non-protein signaling; PMID 34417930, 23038269)
- SLC6A13+GAD2 -> GABRA4+GABRB2+GABRD (non-protein signaling; PMID 34417930, 23038269)
- SLC6A13+GAD2 -> GABRA5+GABRB3+GABRG2 (non-protein signaling; PMID 34417930, 23038269)
- SLC6A13+GAD2 -> GABRA6+GABRB3+GABRG2 (non-protein signaling; PMID 34417930, 23038269)
- SLC6A13+GAD2 -> GABRA6+GABRB3+GABRD (non-protein signaling; PMID 34417930, 23038269)
- SLC6A6+GAD2 -> GABRA1+GABRB3+GABRG2 (non-protein signaling; PMID 34417930, 23038269)
- SLC6A6+GAD2 -> GABRA1+GABRB2+GABRG2 (non-protein signaling; PMID 34417930, 23038269)
- SLC6A6+GAD2 -> GABRA1+GABRB2 (non-protein signaling; PMID 34417930, 23038269)
- SLC6A6+GAD2 -> GABRA1+GABRB3 (non-protein signaling; PMID 34417930, 23038269)
- SLC6A6+GAD2 -> GABRA1+GABRB2+GABRD (non-protein signaling; PMID 34417930, 23038269)
- SLC6A6+GAD2 -> GABRA2+GABRB3+GABRG2 (non-protein signaling; PMID 34417930, 23038269)
- SLC6A6+GAD2 -> GABRA3+GABRB3+GABRG2 (non-protein signaling; PMID 34417930, 23038269)
- SLC6A6+GAD2 -> GABRA3+GABRB3+GABRQ (non-protein signaling; PMID 34417930, 23038269)
- SLC6A6+GAD2 -> GABRA3+GABRB3+GABRE (non-protein signaling; PMID 34417930, 23038269)
- SLC6A6+GAD2 -> GABRA4+GABRB3+GABRG2 (non-protein signaling; PMID 34417930, 23038269)
- SLC6A6+GAD2 -> GABRA4+GABRB3+GABRD (non-protein signaling; PMID 34417930, 23038269)
- SLC6A6+GAD2 -> GABRA4+GABRB2+GABRD (non-protein signaling; PMID 34417930, 23038269)
- SLC6A6+GAD2 -> GABRA5+GABRB3+GABRG2 (non-protein signaling; PMID 34417930, 23038269)
- SLC6A6+GAD2 -> GABRA6+GABRB3+GABRG2 (non-protein signaling; PMID 34417930, 23038269)
- SLC6A6+GAD2 -> GABRA6+GABRB3+GABRD (non-protein signaling; PMID 34417930, 23038269)
- SLC6A8+GAD2 -> GABRA1+GABRB3+GABRG2 (non-protein signaling; PMID 34417930, 23038269)
- SLC6A8+GAD2 -> GABRA1+GABRB2+GABRG2 (non-protein signaling; PMID 34417930, 23038269)
- SLC6A8+GAD2 -> GABRA1+GABRB2 (non-protein signaling; PMID 34417930, 23038269)
- SLC6A8+GAD2 -> GABRA1+GABRB3 (non-protein signaling; PMID 34417930, 23038269)
- SLC6A8+GAD2 -> GABRA1+GABRB2+GABRD (non-protein signaling; PMID 34417930, 23038269)
- SLC6A8+GAD2 -> GABRA2+GABRB3+GABRG2 (non-protein signaling; PMID 34417930, 23038269)
- SLC6A8+GAD2 -> GABRA3+GABRB3+GABRG2 (non-protein signaling; PMID 34417930, 23038269)
- SLC6A8+GAD2 -> GABRA3+GABRB3+GABRQ (non-protein signaling; PMID 34417930, 23038269)
- SLC6A8+GAD2 -> GABRA3+GABRB3+GABRE (non-protein signaling; PMID 34417930, 23038269)
- SLC6A8+GAD2 -> GABRA4+GABRB3+GABRG2 (non-protein signaling; PMID 34417930, 23038269)
- SLC6A8+GAD2 -> GABRA4+GABRB3+GABRD (non-protein signaling; PMID 34417930, 23038269)
- SLC6A8+GAD2 -> GABRA4+GABRB2+GABRD (non-protein signaling; PMID 34417930, 23038269)
- SLC6A8+GAD2 -> GABRA5+GABRB3+GABRG2 (non-protein signaling; PMID 34417930, 23038269)
- SLC6A8+GAD2 -> GABRA6+GABRB3+GABRG2 (non-protein signaling; PMID 34417930, 23038269)
- SLC6A8+GAD2 -> GABRA6+GABRB3+GABRD (non-protein signaling; PMID 34417930, 23038269)

Ligand-side genes: GAD1 (Glutamate decarboxylase 1); GAD2 (Glutamate decarboxylase 2); SLC32A1 (Vesicular inhibitory amino acid transporter); SLC6A1 (Sodium- and chloride-dependent GABA transporter 1); SLC6A11 (Sodium- and chloride-dependent GABA transporter 3); SLC6A12 (Sodium- and chloride-dependent betaine transporter); SLC6A13 (Sodium- and chloride-dependent GABA transporter 2); SLC6A6 (Sodium- and chloride-dependent taurine transporter); SLC6A8 (Sodium- and chloride-dependent creatine transporter 1)
Receptor genes: GABRA1 (Gamma-aminobutyric acid receptor subunit alpha-1); GABRA2 (Gamma-aminobutyric acid receptor subunit alpha-2); GABRA3 (Gamma-aminobutyric acid receptor subunit alpha-3); GABRA4 (Gamma-aminobutyric acid receptor subunit alpha-4); GABRA5 (Gamma-aminobutyric acid receptor subunit alpha-5); GABRA6 (Gamma-aminobutyric acid receptor subunit alpha-6); GABRB2 (Gamma-aminobutyric acid receptor subunit beta-2); GABRB3 (Gamma-aminobutyric acid receptor subunit beta-3); GABRD (Gamma-aminobutyric acid receptor subunit delta); GABRE (Gamma-aminobutyric acid receptor subunit epsilon); GABRG2 (Gamma-aminobutyric acid receptor subunit gamma-2); GABRQ (Gamma-aminobutyric acid receptor subunit theta)